Defb4: innate immunity interactions
Curated in InnateDB. Organism: Mus musculus.

CCR2 interacts with Defb4 (physical association). fluorescence-activated cell sorting, epithelial cell, embryonic kidney cell line, PMID 20483750